Heroin Metabolism Pathway
Source: PathBank, through Pathway Commons. Organism: Homo sapiens.
Genes (3): BCHE, CES1, CES2
Small molecules (4): 6-Acetylmorphine; acetic acid; heroin; morphine
These relations were computed from reaction records, so a cited paper may support only one of the underlying steps.

Relations between its molecules:
CES1 catalyses a step that precedes the step catalysed by CES2 [PMID 8930175, 9169443, 9311626].
CES2 catalyses a step that precedes the step catalysed by CES1.
6-Acetylmorphine is consumed under control of CES1; CES2 [PMID 8930175, 9169443].
heroin is consumed under control of BCHE [PMID 30080993]; CES1 [PMID 8930175, 9311626, 12679808, 12773168]; CES2 [PMID 8930175, 9169443, 25445008].
6-Acetylmorphine is used to produce acetic acid, morphine.
heroin is used to produce 6-Acetylmorphine, acetic acid, morphine.
BCHE controls production of acetic acid; morphine [PMID 30080993].
CES1 controls production of acetic acid, morphine; 6-Acetylmorphine [PMID 8930175, 9311626].
CES2 controls production of acetic acid; 6-Acetylmorphine, morphine [PMID 8930175].